5-fluorocytidine
Macaca fascicularis, Comparative Toxicogenomics Database, MeSH C007745

Interactions in context:
- CDA protein results in increased metabolism of 5-fluorocytidine (PMID 21804305)
